Protoheme biosynthesis in Leptospira borgpetersenii serovar Hardjo-bovis (strain L550)

Class: Porphyrin-containing compound metabolism

Sub-pathway: protoheme from protoporphyrin-IX
Step 1 of 1: Ferrochelatase, gene hemH (LBL_4018), UniProt Q04X34, EC 4.98.1.1
  heme b + 2 H(+) = protoporphyrin IX + Fe(2+) [RHEA:22584]
  Location: Cytoplasm
  Function: Catalyzes the ferrous insertion into protoporphyrin IX.
  Evidence for the pathway: by sequence model
